Reaction: malonyl-CoA + Acyl-CoA = CO2 + CoA + 3-Oxoacyl-CoA
Not balanced or not checked.
Compounds:
- malonyl-CoA (MNXM1106093; chebi:57384), C24H33N7O19P3S, charge -5, SMILES CC(C)(COP(=O)([O-])OP(=O)([O-])OC[C@H]1O[C@@H](N2C=NC3=C2N=CN=C3N)[C@H](O)[C@@H]1OP(=O)([O-])[O-])[C@@H](O)C(=O)NCCC(=O)NCCSC(=O)CC(=O)[O-]
- Acyl-CoA (MNXM729259; keggC:C00040), C22H35N7O17P3S*, charge 0, SMILES [*]C(=O)SCCNC(=O)CCNC(=O)[C@H](O)C(C)(C)COP(=O)(O)OP(=O)(O)OC[C@H]1O[C@@H](N2C=NC3=C2N=CN=C3N)[C@H](O)[C@@H]1OP(=O)(O)O
- CO2 (MNXM13; chebi:16526), CO2, charge 0, SMILES O=C=O
- CoA (MNXM727276; chebi:57287), C21H32N7O16P3S, charge -4, SMILES CC(C)(COP(=O)([O-])OP(=O)([O-])OC[C@H]1O[C@@H](N2C=NC3=C2N=CN=C3N)[C@H](O)[C@@H]1OP(=O)([O-])[O-])[C@@H](O)C(=O)NCCC(=O)NCCS
- 3-Oxoacyl-CoA (MNXM728005; keggC:C00264), C24H37N7O18P3S*, charge 0, SMILES [*]C(=O)CC(=O)SCCNC(=O)CCNC(=O)[C@H](O)C(C)(C)COP(=O)(O)OP(=O)(O)OC[C@H]1O[C@@H](N2C=NC3=C2N=CN=C3N)[C@H](O)[C@@H]1OP(=O)(O)O

The same reaction in each source database:
- KEGG: Malonyl-CoA + Acyl-CoA <=> 3-Oxoacyl-CoA + CoA + CO2

Names: acyl-CoA:malonyl-CoA C-acyltransferase (decarboxylating); very-long-chain 3-oxoacyl-CoA synthase
EC numbers: 2.3.1.199 (very-long-chain 3-oxoacyl-CoA synthase)
Source identifiers: KEGG R09419
MetaNetX MNXR112843
